CellML model: A Simplified Ventricular Myocyte Model

Publication: PMID 12779708

This version of this model has had a stimulus protocol added (James Lawson, 15/06/07) to allow it to simulate trains of action potentials. The previous version was created by Penny Noble of Oxford University, and is known to read in COR and PCEnv. The parameter values used in this variant (MBR) of the Fenton-Karma model are consistent with the modified Beeler-Reuter model (see Table 1 of the 1998 model errata). Simulations of this CellML model can be run using CMISS.
Ventricular fibrillation (VF) is a disorganised electrical wave activity that disrupts the regular and synchronised contraction of the ventricular muscle and consequently destroys the main pumping function of the heart. Research to date has suggested that electrical vortices are the mechanism underlying VF. These are manisfested in the 2D heart as spiral waves, and in the 3D heart as scroll waves of action potential. Compared with the extensive knowledge available on vortex filament behaviour in an isotropic medium, relatively little is known about how the vortices behave in the anisotropic ventricular muscle. This 1998 publication by Fenton and Karma (fully referenced below) explores the dynamics of the vortex filament in continuous myocardium via numerical simulation.
Over the past 25 to 30 years, mathematical models that describe ventricular action potential have become increasingly complex as new experimental data has become available and has been incorporated into the mathematical equations. Although these complex models are more realistic, they are also computationally expensive to run, and isolating subsets of essential parameters from the model is difficult. One traditional method for avoiding this complexity is to use simplified models such as the FitzHugh-Nagumo model, 1961. However, these simplified models have been criticised as being too simple and as not having the capacity to fully capture certain important features of the ventricular action potential.
The modelling approach that Fenton and Karma take is to use a simplified ionic model of ventricular action potential with three membrane currents. This model retains enough detail to quantitatively reproduce the behaviour of the ventricular action potential captured by the more complex ionic models of cardiac action potential (such as the Beeler-Reuter 1977 model, and the original Luo-Rudy 1991 model), but it is less computationally expensive than these other models.
The three currents in the Fenton-Karma model are:
Ifi , a fast inward current which corresponds to the INa current
Iso , a slow outward current which corresponds to the IK current
Isi , a slow inward current which corresponds to the ICa current
(see below). The authors choose to use these labels as opposed to Na, K and Ca, as a reminder that Ifi , Iso , and Isi do not actually represent measured currents, but only their activation, inactivation and reactivation dynamics which are needed to quantitatively reproduce restitution properties.
Model validation indicates that this simplified model is able to faithfully reproduce the 2D patterns of reentry of the more complex models.
The complete original paper reference is cited below:
Vortex dynamics in three-dimensional continuous myocardium with fiber rotation: Filament instability and fibrillation, Flavio Fenton and Alain Karma, 1998, Chaos , 8, 20-47. (Full text (HTML) and PDF versions of the article are available to subscribers on the Chaos website.) PubMed ID: 12779708
The Fenton-Karma model has been described here in CellML (the raw CellML description of the Fenton-Karma model can be downloaded in various formats as described in ).

Component membrane
  values: u = 0, Cm = 1 uF per cm2, V_0 = -85 mV, V_fi = 15 mV
  d(u)/dtime = -(J_fi + J_so + J_si + J_stim)
  Vm = V_0 + u * (V_fi - V_0)
Component p
  values: u_c = 0.13 mV
  p = {0 if u < u_c; otherwise 1}
Component q
  values: u_v = 0.055
  q = {0 if u < u_v; otherwise 1}
Component fast_inward_current
  values: g_fi_max = 4 mS per cm2
  tau_d = Cm / g_fi_max
  J_fi = (-v) * p * (1 - u) * (u - u_c) / tau_d
Component fast_inward_current_v_gate
  values: v = 1, tau_v1_minus = 1000 ms, tau_v2_minus = 19.2 ms, tau_v_plus = 3.33 ms
  tau_v_minus = q * tau_v1_minus + (1 - q) * tau_v2_minus
  d(v)/dtime = (1 - p) * (1 - v) / tau_v_minus - p * v / tau_v_plus
Component slow_outward_current
  values: tau_0 = 8.3 ms, tau_r = 50 ms
  J_so = u * (1 - p) / tau_0 + p / tau_r
Component slow_inward_current
  values: tau_si = 44.84 ms, u_csi = 0.85, k = 10
  J_si = (-w) * (1 + tanh(k * (u - u_csi))) / (2 * tau_si)
Component slow_inward_current_w_gate
  values: w = 1, tau_w_minus = 11 ms, tau_w_plus = 667 ms
  d(w)/dtime = (1 - p) * (1 - w) / tau_w_minus - p * w / tau_w_plus
Component stimulus_protocol
  values: IstimStart = 10 ms, IstimEnd = 50000 ms, IstimAmplitude = -0.2 per ms, IstimPeriod = 1000 ms, IstimPulseDuration = 1 ms
  Istim = {IstimAmplitude if time >= IstimStart and time <= IstimEnd and time - IstimStart - floor((time - IstimStart) / IstimPeriod) * IstimPeriod <= IstimPulseDuration; otherwise 0}